Deguelin (cpd07306) in ModelSEED biochemistry

formula C23H22O6, charge 0, mass 394.0; SMILES COc1cc2c(cc1OC)[C@@H]1C(=O)c3ccc4c(c3O[C@@H]1CO2)C=CC(C)(C)O4; InChIKey ORDAZKGHSNRHTD-UXHICEINSA-N

Synonyms: (-)-cis-deguelin; 3H-[1]Benzopyrano[3,4-b]pyrano[2,3-h][1]benzopyran-7(7aH)-one, 13,13a-dihydro-9,10-dimethoxy-3,3-dimethyl-, (7aS,13aS)-

KEGG C10417; MetaCyc CPD-12163

Formed in:
- rot-2'-enonate => 2 H+ + Deguelin (rxn21494)
- H+ + Acceptor + rot-2'-enonate <=> Deguelin + Donor-H2 (rxn46253)
Consumed in:
- Deguelin => Tephrosin (rxn21495)